One subsystem of iSFV_1184, a genome-scale metabolic model of Shigella flexneri 5 str. 8401: 17 reactions and 1 gene.

- Butyrate (n-C4:0) [periplasm] + H+ [periplasm] <-> Butyrate (n-C4:0) [cytosol] + H+ [cytosol]. Butyrate transport via proton symport, reversible (periplasm), no gene assigned.
- H+ [cytosol] + Indole [cytosol] -> H+ [periplasm] + Indole [periplasm]. Indole transport via proton symport, irreversible (periplasm), encoded by acrA.
- 3-(3-hydroxy-phenyl)propionate [periplasm] + H+ [periplasm] <-> 3-(3-hydroxy-phenyl)propionate [cytosol] + H+ [cytosol]. 3-(3-hydroxyphenyl)propionate transport via proton symport, reversible (periplasm), no gene assigned.
- Cytosine [periplasm] + H+ [periplasm] -> Cytosine [cytosol] + H+ [cytosol]. Cytosine transport in via proton symport (periplasm), no gene assigned.
- Sodium [periplasm] + Propionate (n-C3:0) [periplasm] -> Sodium [cytosol] + Propionate (n-C3:0) [cytosol]. Na+/Propionate symporter (periplasm), no gene assigned.
- L-Asparagine [periplasm] + H+ [periplasm] <-> L-Asparagine [cytosol] + H+ [cytosol]. L-asparagine reversible transport via proton symport (periplasm), no gene assigned.
- 5-Dehydro-D-gluconate [periplasm] + H+ [periplasm] <-> 5-Dehydro-D-gluconate [cytosol] + H+ [cytosol]. 5-Dehydro-D-gluconate transport via proton symport, reversible (periplasm), no gene assigned.
- D-Allose [periplasm] + ATP [cytosol] + H2O [cytosol] -> ADP [cytosol] + D-Allose [cytosol] + H+ [cytosol] + Phosphate [cytosol]. D-allose transport via ABC system (periplasm), no gene assigned.
- H+ [periplasm] + S-Methyl-L-methionine [periplasm] -> H+ [cytosol] + S-Methyl-L-methionine [cytosol]. S-methylmethionine permease (periplasm), no gene assigned.
- Cyanate [periplasm] + H+ [periplasm] -> Cyanate [cytosol] + H+ [cytosol]. Cyanate transport via proton symport (periplasm), no gene assigned.
- Acetoacetate [periplasm] + H+ [periplasm] <-> Acetoacetate [cytosol] + H+ [cytosol]. Acetoacetate transport via proton symport  (periplasm), no gene assigned.
- Cytidine [periplasm] + H+ [periplasm] <-> Cytidine [cytosol] + H+ [cytosol]. Cytidine transport in via proton symport (periplasm), no gene assigned.
- H+ [periplasm] + Lactose [periplasm] <-> H+ [cytosol] + Lactose [cytosol]. Lactose transport via proton symport (periplasm), no gene assigned.
- H+ [periplasm] + Xanthosine [periplasm] <-> H+ [cytosol] + Xanthosine [cytosol]. Xanthosine transport via proton symport (periplasm), no gene assigned.
- H+ [periplasm] + L-Idonate [periplasm] <-> H+ [cytosol] + L-Idonate [cytosol]. L-idonate transport via proton symport, reversible (periplasm) (EC 3.6.3), no gene assigned.
- H+ [periplasm] + Uridine [periplasm] <-> H+ [cytosol] + Uridine [cytosol]. Uridine transport in via proton symport (periplasm), no gene assigned.
- 3-hydroxycinnamic acid [periplasm] + H+ [periplasm] <-> 3-hydroxycinnamic acid [cytosol] + H+ [cytosol]. 3-hydroxycinnamic acid transport via proton symport, reversible (periplasm), no gene assigned.

Subsystem: Transport; Inner Membrane